MNXR129567: omega-amidase

Reaction: 2-methylbutanedioic acid + methylamine = N-Methyl-succinamate + methanol
Not balanced or not checked.
Compounds:
- 2-methylbutanedioic acid (MNXM1368689; chebi:91315), C5H8O4, charge 0, SMILES CC(CC(=O)O)C(=O)O
- methylamine (MNXM255; chebi:59338), CH6N, charge 1, SMILES [H]C([H])([H])[N+]([H])([H])[H]
- N-Methyl-succinamate (MNXM163862; sabiorkM:25067)
- methanol (MNXM729799; chebi:17790), CH4O, charge 0, SMILES [H]OC([H])([H])[H]
EC numbers: 3.5.1.3 (omega-amidase)

The same reaction in each source database:
- SABIO-RK 10260: Methylamine + Methylsuccinate = Methanol + N-Methyl-succinamate
